One subsystem of iWFL_1372, a genome-scale metabolic model of Escherichia coli W: 16 reactions and 16 genes.

1. 3 Nitrotyramine oxygen oxidoreductase deaminating  flavin containing   periplasm
   3 Nitrotyramine + H2O + O2 => 4 Hydroxy 3 Nitro Phenylacetaldehyde + Hydrogen peroxide + Ammonium  (periplasm)
   Genes: yehX [ECW_m2331]

2. OPET decarboxylase
   5-Carboxy-2-oxohept-3-enedioate => 2-Hydroxyhepta-2-4-dienedioate + CO2  (cytosol)
   Genes: gatZ [ECW_m2296]

3. Phenylacetyl CoA thioesterase
   3 4 Dihydroxyphenylacetyl CoA + H2O => 3,4-Dihydroxyphenylacetaldehyde + CoA  (cytosol)
   Genes: yehL [ECW_m2320]

4. Aldehyde dehydrogenase  3 4 dihydroxyphenylacetaldehyde  NAD, EC 1.2.1.5, 1.2.1.29, 1.2.1.3
   3,4-Dihydroxyphenylacetaldehyde + H2O + NAD+ => 3-4-Dihydroxyphenylacetate + 2 H+ + NADH  (cytosol)
   Genes: yehY [ECW_m2332]

5. Aldehyde dehydrogenase  4 hydroxyphenylacetaldehyde  NAD, EC 1.2.1.53
   4-Hydroxyphenylacetaldehyde + H2O + NAD+ => 4-Hydroxyphenylacetate + 2 H+ + NADH  (cytosol)
   Genes: yehY [ECW_m2332]

6. HPA permease
   3 Hydroxyphenylacetic acid [periplasm] + H+ [periplasm] => 3 Hydroxyphenylacetic acid [cytosol] + H+ [cytosol]
   Genes: yegW [ECW_m2302]

7. HPA monooxygenase, EC 1.14.14.9, 1.14.13.3
   3 Hydroxyphenylacetic acid + H+ + NADH + O2 => 3-4-Dihydroxyphenylacetate + H2O + NAD+  (cytosol)
   Genes: thiM [ECW_m2305] and thiD [ECW_m2304]

8. Phenylacetyl CoA thioesterase
   3 5 Dihydroxyphenylacetyl CoA + H2O => 3 5 Dihydroxyphenylacetic acid + CoA  (cytosol)
   Genes: yehL [ECW_m2320]

9. Phenylacetyl CoA thioesterase, EC 3.1.2.23, 3.1.2.-, 3.1.2.20
   H2O + Phenylacetyl-CoA => CoA + Phenylacetic acid  (cytosol)
   Genes: yehL [ECW_m2320]

10. Aldehyde dehydrogenase  4 hydroxy 3 nitrophenylacetaldehyde  NAD
   4 Hydroxy 3 Nitro Phenylacetaldehyde + H2O + NAD+ => 4 Hydroxy 3 Nitro Phenylacetic acid + 2 H+ + NADH  (cytosol)
   Genes: yehY [ECW_m2332]

11. 4 hydroxy 3 nitrophenylacetate amidase
   4 Hydroxy 3 Nitro Phenylacetic acid + H2O => 4-Hydroxyphenylacetate + Ammonium  (cytosol)
   Genes: yehB [ECW_m2311]

12. Phenylacetyl CoA thioesterase, EC 3.1.2.23, 3.1.2.20
   3 Hydroxyphenylacetyl CoA + H2O => 3 Hydroxyphenylacetic acid + CoA  (cytosol)
   Genes: yehL [ECW_m2320]

13. Phenylacetyl CoA thioesterase, EC 3.1.2.20
   H2O + 4 Hydroxyphenylacetyl CoA => 4-Hydroxyphenylacetate + CoA  (cytosol)
   Genes: yehL [ECW_m2320]

14. Phenylacetyl CoA thioesterase
   2 Hydroxyphenylacetyl CoA + H2O => 2-Hydroxyphenylacetate + CoA  (cytosol)
   Genes: yehL [ECW_m2320]

15. Phenylacetyl CoA oxygenase/reductase
   Hydrogen + O2 + Phenylacetyl-CoA => 2 3 Dihydroxy 2 3 dihydrophenylacetyl CoA  (cytosol)
   Genes: (mlrA [ECW_m2328] and yehU [ECW_m2327] and yehT [ECW_m2326] and yehS [ECW_m2325] and yehR [ECW_m2324]) or (mlrA [ECW_m2328] and yehU [ECW_m2327] and yehT [ECW_m2326] and yehS [ECW_m2325])

16. Phenylacetic acid transport via outer membrane porin
   Phenylacetic acid [extracellular space] <=> Phenylacetic acid [periplasm]
   Genes: ariR [ECW_m1249] or ydgJ [ECW_m1790] or mak [ECW_m0464]

Subsystem: Aromatic Acid Breakdown